Ulk4 mouse PMID:34235142
GO-CAM causal activity model. Organism: Mus musculus.

Activities:
1. activity of Ulk4 [mutant phenotype: PMID 34235142]
   is causally upstream of or within cerebral cortex development [mutant phenotype: PMID 34235142]
2. activity of Ulk4 [mutant phenotype: PMID 34235142]
   is causally upstream of or within layer formation in cerebral cortex [mutant phenotype: PMID 34235142]

Gene products: Ulk4